Renal cell carcinoma - Homo sapiens (human)
KEGG pathway hsa05211
Organism: Homo sapiens (human) (Eukaryotes > Animals > Mammals > Primates)
Class: Human Diseases > Cancer: specific types

Renal cell cancer (RCC) accounts for ~3% of human malignancies and its incidence appears to be rising. Although most cases of RCC seem to occur sporadically, an inherited predisposition to renal cancer accounts for 1-4% of cases. RCC is not a single disease, it has several morphological subtypes. Conventional RCC (clear cell RCC) accounts for ~80% of cases, followed by papillary RCC (10-15%), chromophobe RCC (5%), and collecting duct RCC (<1%). Genes potentially involved in sporadic neoplasms of each particular type are VHL, MET, BHD, and FH respectively. In the absence of VHL, hypoxia-inducible factor alpha (HIF-alpha) accumulates, leading to production of several growth factors, including vascular endothelial growth factor and platelet-derived growth factor. Activated MET mediates a number of biological effects including motility, invasion of extracellular matrix, cellular transformation, prevention of apoptosis and metastasis formation. Loss of functional FH leads to accumulation of fumarate in the cell, triggering inhibition of HPH and preventing targeted pVHL-mediated degradation of HIF-alpha. BHD mutations cause the Birt-Hogg-Dube syndrome and its associated chromophobe, hybrid oncocytic, and conventional (clear cell) RCC.

Interactions and regulation:
* Key: -> activation, -| inhibition, => induced expression, =| repressed expression, --- binding, -+- dissociation, ..> indirect effect, -/- lost interaction, ... state change.
* CREBBP/EP300 --- EPAS1/HIF1A
* EPAS1/HIF1A => SLC2A1; VEGFA; TGFB1/TGFB2/TGFB3; PDGFB; TGFA
* EGLN2/EGLN3/EGLN1 -> EPAS1/HIF1A
* ARNT/ARNT2 --- EPAS1/HIF1A
* HGF -> MET
* MET -> GAB1 (phosphorylation)
* MET -> GRB2
* GRB2 -> SOS1/SOS2
* GAB1 -> PIK3CA group (PIK3CA, PIK3CB, PIK3CD, PIK3R1, PIK3R2, PIK3R3); CRK/CRKL; PTPN11; GRB2
* PTPN11 ..> MAPK1/MAPK3
* MAPK1/MAPK3 -> ETS1; JUN (phosphorylation)
* CRK/CRKL -> RAPGEF1
* RAPGEF1 -> RAP1A/RAP1B
* PIK3CA group ..> AKT3/AKT1/AKT2
* AKT3/AKT1/AKT2 -| BAD
* ARAF/RAF1/BRAF -> MAP2K1/MAP2K2 (phosphorylation)
* MAP2K1/MAP2K2 -> MAPK1/MAPK3 (phosphorylation)
* RAC1 -> PAK4 group (PAK4, PAK1, PAK2, PAK3, PAK6, PAK5, BUB1B-PAK6)
* CDC42 -> PAK4 group
* Fumarate -| EGLN2/EGLN3/EGLN1

Genes:
* AKT3 (10000): AKT serine/threonine kinase 3 [K04456; EC 2.7.11.1]
* CDKN1A (1026): cyclin dependent kinase inhibitor 1A [K06625]
* PAK4 (10298): p21 (RAC1) activated kinase 4 [K05734; EC 2.7.11.1]
* BUB1B-PAK6 (106821730): BUB1B-PAK6 readthrough [K05735; EC 2.7.11.1]
* P3R3URF-PIK3R3 (110117499): P3R3URF-PIK3R3 readthrough [K02649]
* EGLN2 (112398): egl-9 family hypoxia inducible factor 2 [K09592; EC 1.14.11.29]
* EGLN3 (112399): egl-9 family hypoxia inducible factor 3 [K09592; EC 1.14.11.29]
* CREBBP (1387): CREB binding lysine acetyltransferase [K04498; EC 2.3.1.48]
* CRK (1398): CRK proto-oncogene, adaptor protein [K04438]
* CRKL (1399): CRK like proto-oncogene, adaptor protein [K04438]
* FLCN (201163): folliculin [K09594]
* EP300 (2033): EP300 lysine acetyltransferase [K04498; EC 2.3.1.48]
* EPAS1 (2034): endothelial PAS domain protein 1 [K09095]
* AKT1 (207): AKT serine/threonine kinase 1 [K04456; EC 2.7.11.1]
* AKT2 (208): AKT serine/threonine kinase 2 [K04456; EC 2.7.11.1]
* ETS1 (2113): ETS proto-oncogene 1, transcription factor [K02678]
* FH (2271): fumarate hydratase [K01679; EC 4.2.1.2]
* GAB1 (2549): GRB2 associated binding protein 1 [K09593]
* GRB2 (2885): growth factor receptor bound protein 2 [K04364]
* RAPGEF1 (2889): Rap guanine nucleotide exchange factor 1 [K06277]
* HGF (3082): hepatocyte growth factor [K05460]
* HIF1A (3091): hypoxia inducible factor 1 subunit alpha [K08268]
* HRAS (3265): HRas proto-oncogene, GTPase [K02833]
* ARAF (369): A-Raf proto-oncogene, serine/threonine kinase [K08845; EC 2.7.11.1]
* JUN (3725): Jun proto-oncogene, AP-1 transcription factor subunit [K04448]
* KRAS (3845): KRAS proto-oncogene, GTPase [K07827]
* ARNT (405): aryl hydrocarbon receptor nuclear translocator [K09097]
* MET (4233): MET proto-oncogene, receptor tyrosine kinase [K05099; EC 2.7.10.1]
* NRAS (4893): NRAS proto-oncogene, GTPase [K07828]
* PAK1 (5058): p21 (RAC1) activated kinase 1 [K04409; EC 2.7.11.1]
* PAK2 (5062): p21 (RAC1) activated kinase 2 [K04410; EC 2.7.11.1]
* PAK3 (5063): p21 (RAC1) activated kinase 3 [K05733; EC 2.7.11.1]
* PDGFB (5155): platelet derived growth factor subunit B [K17386]
* PIK3CA (5290): phosphatidylinositol-4,5-bisphosphate 3-kinase catalytic subunit alpha [K00922; EC 2.7.1.153]
* PIK3CB (5291): phosphatidylinositol-4,5-bisphosphate 3-kinase catalytic subunit beta [K00922; EC 2.7.1.153]
* PIK3CD (5293): phosphatidylinositol-4,5-bisphosphate 3-kinase catalytic subunit delta [K00922; EC 2.7.1.153]
* PIK3R1 (5295): phosphoinositide-3-kinase regulatory subunit 1 [K02649]
* PIK3R2 (5296): phosphoinositide-3-kinase regulatory subunit 2 [K02649]
* EGLN1 (54583): egl-9 family hypoxia inducible factor 1 [K09592; EC 1.14.11.29]
* PRCC (5546): proline rich mitotic checkpoint control factor [K13105]
* MAPK1 (5594): mitogen-activated protein kinase 1 [K04371; EC 2.7.11.24]
* MAPK3 (5595): mitogen-activated protein kinase 3 [K04371; EC 2.7.11.24]
* MAP2K1 (5604): mitogen-activated protein kinase kinase 1 [K04368; EC 2.7.12.2]
* MAP2K2 (5605): mitogen-activated protein kinase kinase 2 [K04369; EC 2.7.12.2]
* PAK6 (56924): p21 (RAC1) activated kinase 6 [K05735; EC 2.7.11.1]
* PAK5 (57144): p21 (RAC1) activated kinase 5 [K05736; EC 2.7.11.1]
* BAD (572): BCL2 associated agonist of cell death [K02158]
* PTPN11 (5781): protein tyrosine phosphatase non-receptor type 11 [K07293; EC 3.1.3.48]
* RAC1 (5879): Rac family small GTPase 1 [K04392]
* RAF1 (5894): Raf-1 proto-oncogene, serine/threonine kinase [K04366; EC 2.7.11.1]
* RAP1A (5906): RAP1A, member of RAS oncogene family [K04353]
* RAP1B (5908): RAP1B, member of RAS oncogene family [K07836]
* SLC2A1 (6513): solute carrier family 2 member 1 [K07299]
* SOS1 (6654): SOS Ras/Rac guanine nucleotide exchange factor 1 [K03099]
* SOS2 (6655): SOS Ras/Rho guanine nucleotide exchange factor 2 [K03099]
* BRAF (673): B-Raf proto-oncogene, serine/threonine kinase [K04365; EC 2.7.11.1]
* ELOC (6921): elongin C [K03872]
* ELOB (6923): elongin B [K03873]
* TFE3 (7030): transcription factor binding to IGHM enhancer 3 [K09105]
* TGFA (7039): transforming growth factor alpha [K08774]
* TGFB1 (7040): transforming growth factor beta 1 [K13375]
* TGFB2 (7042): transforming growth factor beta 2 [K13376]
* TGFB3 (7043): transforming growth factor beta 3 [K13377]
* VEGFA (7422): vascular endothelial growth factor A [K05448]
* VHL (7428): von Hippel-Lindau tumor suppressor [K03871]
* CUL2 (8453): cullin 2 [K03870]
* PIK3R3 (8503): phosphoinositide-3-kinase regulatory subunit 3 [K02649]
* ARNT2 (9915): aryl hydrocarbon receptor nuclear translocator 2 [K15589]
* RBX1 (9978): ring-box 1 [K03868; EC 2.3.2.32]
* CDC42 (998): cell division cycle 42 [K04393]

Compounds on the reference map, across all species:
Oxygen; Fumarate; (S)-Malate

Network elements:
* Mutation-activated MET to RAS-ERK signaling pathway (N00005): MET* -> GRB2 -> SOS -> RAS -> RAF -> MEK -> ERK -> CCND1
* Mutation-activated MET to PI3K signaling pathway (N00044): MET* -> GAB1 -> PI3K -> PIP3 -> AKT -| BAD
* Loss of VHL to HIF-1 signaling pathway (N00080): (VHL*+RBX1+ELOC+ELOB+CUL2) // HIF1A == ARNT => (SLC2A1,VEGFA,TGFB,PDGFB,TGFA)
* Mutation-inactivated VHL to HIF-1 signaling pathway (N00081): (VHL*+RBX1+ELOC+ELOB+CUL2) // HIF1A == ARNT => (SLC2A1,VEGFA,TGFB,PDGFB,TGFA)
* VHL mutation to HIF-2 signaling pathway (N01873): (VHL*+RBX1+ELOC+ELOB+CUL2) // EPAS1 == ARNT => (VEGFA,CXCL8,GLUT1,EPO)

Diseases:
* Renal cell carcinoma (H00021)

Drugs:
* Sorafenib tosylate (USAN); Bevacizumab (USAN); Sorafenib (USAN/INN); Cabozantinib s-malate (USAN); Belzutifan (JAN/USAN/INN); Imdatifan (USAN/INN)

Related pathways:
* Citrate cycle (TCA cycle); MAPK signaling pathway; HIF-1 signaling pathway; Ubiquitin mediated proteolysis; TGF-beta signaling pathway; VEGF signaling pathway

References:
* Cohen HT and McGovern FJ. Renal-cell carcinoma. N Engl J Med 353:2477-90 (2005) doi:10.1056/NEJMra043172
* Pavlovich CP and Schmidt LS. Searching for the hereditary causes of renal-cell carcinoma. Nat Rev Cancer 4:381-93 (2004) doi:10.1038/nrc1364
* Linehan WM et al. The genetic basis of cancer of the kidney. J Urol 170:2163-72 (2003) doi:10.1097/01.ju.0000096060.92397.ed
* Kim WY and Kaelin WG. Role of VHL gene mutation in human cancer. J Clin Oncol 22:4991-5004 (2004) doi:10.1200/JCO.2004.05.061
* Sudarshan S et al. HIF and fumarate hydratase in renal cancer. Br J Cancer 96:403-7 (2007) doi:10.1038/sj.bjc.6603547
* Sudarshan S et al. Mechanisms of disease: hereditary leiomyomatosis and renal cell cancer--a distinct form of hereditary kidney cancer. Nat Clin Pract Urol 4:104-10 (2007) doi:10.1038/ncpuro0711
* Birchmeier C et al. Met, metastasis, motility and more. Nat Rev Mol Cell Biol 4:915-25 (2003) doi:10.1038/nrm1261
* Muller-Hocker J et al. Overexpression of cyclin D1, D3, and p21 in an infantile renal carcinoma with Xp11.2 TFE3-gene fusion. Pathol Res Pract 204:589-97 (2008) doi:10.1016/j.prp.2008.01.010
* Bodmer D et al. Understanding familial and non-familial renal cell cancer. Hum Mol Genet 11:2489-98 (2002) doi:10.1093/hmg/11.20.2489
* Kauffman EC et al. Molecular genetics and cellular features of TFE3 and TFEB fusion kidney cancers. Nat Rev Urol 11:465-75 (2014) doi:10.1038/nrurol.2014.162
* Skalsky YM et al. PRCC, the commonest TFE3 fusion partner in papillary renal carcinoma is associated with pre-mRNA splicing factors. Oncogene 20:178-87 (2001) doi:10.1038/sj.onc.1204056
* Medendorp K et al. The renal cell carcinoma-associated oncogenic fusion protein PRCCTFE3 provokes p21 WAF1/CIP1-mediated cell cycle delay. Exp Cell Res 315:2399-409 (2009) doi:10.1016/j.yexcr.2009.04.022
